# Dodemorph
KEGG compound C18786

Properties
* Formula: C18H35NO
* Exact mass: 281.2719
* Mol weight: 281.48

Classification
* Pesticides > Pesticides > Fungicides > Morpholine fungicides

Cross-references
* CAS: 1593-77-7
* PubChem: 124489460
* ChEBI: 81960
